14alpha-Hydroxymethylsteroid + [Reduced NADPH---hemoprotein reductase] + Oxygen <=> 14alpha-Formylsteroid + [Oxidized NADPH---hemoprotein reductase] + 2 H2O
KEGG reaction R12120

## Equation
14alpha-Hydroxymethylsteroid + [Reduced NADPH---hemoprotein reductase] + Oxygen <=> 14alpha-Formylsteroid + [Oxidized NADPH---hemoprotein reductase] + 2 H2O

## Compounds
- H2O (C00001, H2O)
- Oxygen (C00007, O2)
- [Reduced NADPH---hemoprotein reductase] (C03024)
- [Oxidized NADPH---hemoprotein reductase] (C03161)
- 14alpha-Hydroxymethylsteroid (C21920, C20H34O)
- 14alpha-Formylsteroid (C21921, C20H32O)

## Substrate-product pairs
- 14alpha-Hydroxymethylsteroid / 14alpha-Formylsteroid (RC00893)

## Enzymes
- sterol 14alpha-demethylase (EC 1.14.14.154)

## Comment
- the second step of three-step reaction (see R12118, R12119+R12120+R12121)
